# transcription factor 25
KEGG ortholog K24970
Symbol: TCF25, RQC1

## Functional classification
  KEGG Orthology (KO) > Brite Hierarchies > Protein families: genetic information processing > Ribosome biogenesis
  Ribosome biogenesis > Eukaryotic type > Pre-60S particles > Ribosome quality control proteins

## Genes in model organisms
  Homo sapiens (human): TCF25
  Mus musculus (house mouse): Tcf25
  Drosophila melanogaster (fruit fly): Nulp1
  Caenorhabditis elegans (nematode): K07A12.1
  Saccharomyces cerevisiae (budding yeast): RQC1
  Arabidopsis thaliana (thale cress): AT2G46900
  Rattus norvegicus (rat): Tcf25
  Danio rerio (zebrafish): tcf25
  Schizosaccharomyces pombe (fission yeast): rqc1
  Oryza sativa japonica (Japanese rice): 4347571

## References
  Cai Z et al. hnulp1, a basic helix-loop-helix protein with a novel transcriptional repressive domain, inhibits transcriptional activity of serum response factor. Biochem Biophys Res Commun 343:973-81 (2006) doi:10.1016/j.bbrc.2006.02.187
  Brandman O et al. A ribosome-bound quality control complex triggers degradation of nascent peptides and signals translation stress. Cell 151:1042-54 (2012) doi:10.1016/j.cell.2012.10.044
